# Bougainvillein-r-I
KEGG compound C08541
Also called: Bougainvillein-v

[Properties]
  Formula: C30H36N2O18
  Exact mass: 712.1963
  Mol weight: 712.61

[Classification]
  Phytochemical compounds > Amino acid related compounds > Betalains > Betacyanins

[Cross-references]
  CAS: 30513-63-4
  PubChem: 10734
  KNApSAcK: C00001585
  NIKKAJI: J624.060G
